Atp6v1g1 (MGI:MGI:1913540)
GO-CAM causal activity model. Organism: Mus musculus.

Annotated activities:
- Atp6v1g1 has protein binding; input Atp6v0c [PMID 12133826]
- Atp6v1g1 has proton-transporting ATPase activity, rotational mechanism [PMID 12527205]
Other statements:
- Atp6v1g1 (located in intracellular anatomical structure) [PMID 12133826]
- Atp6v1g1 (located in lysosomal membrane) [PMID 12133826]
- Atp6v1g1 (located in not synaptic vesicle) [PMID 12133826]
- Atp6v1g1 (part of vacuolar proton-transporting V-type ATPase complex) [PMID 12133826]